# Alpha-ketoglutarate-dependent dioxygenase FTO (gene FTO, UniProt Q8BGW1, HMDBP12303); also called Fat mass and obesity-associated protein, Protein fatso, U6 small nuclear RNA (2'-O-methyladenosine-N(6)-)-demethylase FTO, U6 small nuclear RNA N(6)-methyladenosine-demethylase FTO, mRNA (2'-O-methyladenosine-N(6)-)-demethylase FTO, mRNA N(6)-methyladenosine demethylase FTO, tRNA N1-methyl adenine demethylase FTO, m6A(m)-demethylase FTO

Organism: Mus musculus
EC: 1.14.11.-, 1.14.11.53
Specific function: RNA demethylase that mediates oxidative demethylation of different RNA species, such as mRNAs, tRNAs and snRNAs, and acts as a regulator of fat mass, adipogenesis and energy homeostasis (PubMed:17991826, PubMed:18775698, PubMed:28002401). Specifically demethylates N(6)-methyladenosine (m6A) RNA, the most prevalent internal modification of messenger RNA (mRNA) in higher eukaryotes (PubMed:28002401). M6A demethylation by FTO affects mRNA expression and stability (By similarity). Also able to demethylate m6A in U6 small nuclear RNA (snRNA) (By similarity). Mediates demethylation of N(6),2'-O-dimethyladenosine cap (m6A(m)), by demethylating the N(6)-methyladenosine at the second transcribed position of mRNAs and U6 snRNA (PubMed:28002401). Demethylation of m6A(m) in the 5'-cap by FTO affects mRNA stability by promoting susceptibility to decapping (By similarity). Also acts as a tRNA demethylase by removing N(1)-methyladenine from various tRNAs (By similarity). Has no activity towards 1-methylguanine (By similarity). Has no detectable activity towards double-stranded DNA (By similarity). Also able to repair alkylated DNA and RNA by oxidative demethylation: demethylates single-stranded RNA containing 3-methyluracil, single-stranded DNA containing 3-methylthymine and has low demethylase activity towards single-stranded DNA containing 1-methyladenine or 3-methylcytosine (PubMed:17991826, PubMed:18775698). Ability to repair alkylated DNA and RNA is however unsure in vivo (PubMed:17991826, PubMed:18775698). Involved in the regulation of fat mass, adipogenesis and body weight, thereby contributing to the regulation of body size and body fat accumulation (PubMed:19234441, PubMed:19680540, PubMed:21076408, PubMed:23817550, PubMed:23300482). Involved in the regulation of thermogenesis and the control of adipocyte differentiation into brown or white fat cells (PubMed:19234441, PubMed:19680540). Regulates activity of the dopaminergic midbrain circuitry via its ability to demethylate m6A in mRNAs (PubMed:23817550).
Domains: FTO_CTD (PF12934), FTO_NTD (PF12933)

## Associated metabolites
3-Methylthymine

## Gene Ontology
Biological process: regulation of multicellular organism growth; RNA repair; oxidative demethylation; DNA dealkylation involved in DNA repair; mRNA destabilization; oxidative single-stranded DNA demethylation; temperature homeostasis; DNA demethylation; adipose tissue development; oxidative single-stranded RNA demethylation; regulation of brown fat cell differentiation; regulation of lipid storage; regulation of respiratory system process; regulation of white fat cell proliferation
Cellular component: nuclear speck; cytosol; intracellular membrane-bounded organelle; cytoplasm; plasma membrane; nucleus
Molecular function: ferrous iron binding; tRNA demethylase activity; RNA N6-methyladenosine dioxygenase activity; oxidative RNA demethylase activity; oxidative DNA demethylase activity; DNA-N1-methyladenine dioxygenase activity

## References
PMID 15489334, PMID 16141072, PMID 21183079, PMID 10501967, PMID 14621295, PMID 17991826, PMID 18775698, PMID 19234441, PMID 19680540, PMID 21076408, PMID 24807221, PMID 23817550, PMID 23300482, PMID 28002401